PTK6 promotes HIF1A stabilization

Organism: Homo sapiens
Source: Reactome R-HSA-8857538

Parent pathway: Signaling by PTK6

HBEGF-stimulated formation of EGFR heterodimers with GPNMB triggers PTK6-mediated phosphorylation and stabilization of the hypoxia inducible factor 1 alpha (HIF1A) under normoxic conditions. This process depends on the presence of a long non-coding RNA LINC01139 (LINK-A) (Lin et al. 2016).
PMID: 26751287

Steps in order:

(1) HBEGF-bound EGFR forms a heterodimer with GPNMB
EGFR bound to HBEGF (HB-EGF) can form heterodimers with the transmembrane glycoprotein GPNBM. The intracellular domain of GPNMB interacts with the kinase domain of EGFR (Lin et al. 2016).
Reaction: GPNMB + HBEGF:EGFR -> HBEGF:EGFR:GPNMB
Takes place in: plasma membrane
Where:
  HBEGF:EGFR = complex of HBEGF(63-148), EGFR
  HBEGF:EGFR:GPNMB = complex of GPNMB, HBEGF:EGFR
PMID: 26751287
Followed by: step 2

(2) EGFR phosphorylates GPNMB
HBEGF-bound EGFR phosphorylates its heterodimerization partner GPNMB at tyrosine residue Y525 (Lin et al. 2016). It is not clear whether trans-autophosphorylation of HBEGF-bound EGFR homodimers precedes heterodimerization of EGFR with GPNBM and GPNMB phosphorylation or if the interaction of GPNMB with the kinase domain of EGFR is sufficient for EGFR kinase activation.
Reaction: HBEGF:EGFR:GPNMB [plasma membrane] + ATP [cytosol] -> HBEGF:EGFR:p-Y525-GPNMB [plasma membrane] + ADP [cytosol]
Catalysed by: HBEGF:EGFR:GPNMB [plasma membrane], protein tyrosine kinase activity (EC 2.7.10.2)
Where:
  HBEGF:EGFR:p-Y525-GPNMB = complex of p-Y525-GPNMB, HBEGF:EGFR
  p-Y525-GPNMB: with O4'-phospho-L-tyrosine at 525
PMID: 26751287
Followed by: step 3

(3) Phosphorylated GPNMB recruits PTK6 and LRRK2 in the presence of LINC01139
Phosphorylation of GPNBM at tyrosine residue Y525 upon heterodimerization with HBEGF-bound EGFR promotes, in the presence of long non-coding RNA LINC011139 (LINK-A), the recruitment of PTK6 (BRK). In addition to PTK6, LINC01139 simultaneously recruits serine/threonine kinase LRRK2 to phosphorylated GPNBM (Lin et al. 2016).
Reaction: PTK6 [cytosol] + HBEGF:EGFR:p-Y525-GPNMB [plasma membrane] + LRRK2 [cytosol] + LINC01139 (RNA) [cytosol] -> HBEGF:EGFR:p-Y525-GPNMB:LINC01139:PTK6:LRRK2 [plasma membrane]
Where:
  HBEGF:EGFR:p-Y525-GPNMB:LINC01139:PTK6:LRRK2 = complex of PTK6, HBEGF:EGFR:p-Y525-GPNMB, LRRK2, LINC01139 (RNA)
PMID: 26751287
Followed by: step 4

(4) LINC01139 facilitates PTK6 autophosphorylation
The long non-coding RNA LINC01139 (LINK-A) induces conformational change of PTK6 (BRK), which facilitates PTK6 autophosphorylation on tyrosine residue Y351 and possibly other sites (Lin et al. 2016).
Reaction: HBEGF:EGFR:p-Y525-GPNMB:LINC01139:PTK6:LRRK2 [plasma membrane] + ATP [cytosol] -> HBEGF:EGFR:p-Y525-GPNMB:LINC01139:p-Y351-PTK6:LRRK2 [plasma membrane] + ADP [cytosol]
Catalysed by: HBEGF:EGFR:p-Y525-GPNMB:LINC01139:PTK6:LRRK2 [plasma membrane], protein tyrosine kinase activity (active unit: PTK6) (EC 2.7.10.2)
Where:
  HBEGF:EGFR:p-Y525-GPNMB:LINC01139:p-Y351-PTK6:LRRK2 = complex of HBEGF:EGFR:p-Y525-GPNMB, p-Y351-PTK6, LRRK2, LINC01139 (RNA)
  p-Y351-PTK6: with O4'-phospho-L-tyrosine at 351
PMID: 26751287
Followed by: step 5

(5) LINC01139 promotes phosphorylation of HIF1A by PTK6
PTK6 (BRK) tyrosine kinase, activated via long non-coding RNA LINC01139 (LINK-A) mediated recruitment to phosphorylated GPNMB (bound to HBEGF-activated EGFR), phosphorylates hypoxia inducible factor 1 alpha (HIF1A) at tyrosine residue Y565. Phosphorylation of HIF1A by PTK6 at Y565 inhibits HIF1A hydroxylation at proline P564, resulting in HIF1A stabilization under normoxic conditions (Lin et al. 2016).
Reaction: HIF1A + ATP -> ADP + p-Y565-HIF1A
Takes place in: cytosol
Catalysed by: HBEGF:EGFR:p-Y525-GPNMB:LINC01139:p-Y351-PTK6:LRRK2 [plasma membrane], protein tyrosine kinase activity (active unit: p-Y351-PTK6) (EC 2.7.10.2)
Where:
  p-Y565-HIF1A: with O4'-phospho-L-tyrosine at 565
PMID: 26751287
Followed by: step 6

(6) LINC01139 promotes phosphorylation of HIF1A by LRRK2
LRRK2 serine/threonine kinase, activated via long non-coding RNA LINC01139 (LINK-A) mediated recruitment to phosphorylated GPNMB (bound to HBEGF-activated EGFR), phosphorylates hypoxia inducible factor 1 alpha (HIF1A) at serine residue S797. LRRK2-mediated phosphorylation of HIF1A at S797 promotes association of HIF1A with EP300 (p300) transcriptional co-activator and inhibits association of HIF1A with a transactivation inhibitor HIF1AN (FIH) (Lin et al. 2016).
Reaction: p-Y565-HIF1A + ATP -> ADP + p-Y565,S797-HIF1A
Takes place in: cytosol
Catalysed by: HBEGF:EGFR:p-Y525-GPNMB:LINC01139:p-Y351-PTK6:LRRK2 [plasma membrane], protein serine/threonine kinase activity (active unit: LRRK2) (EC 2.7.11.-)
Where:
  p-Y565,S797-HIF1A: with O4'-phospho-L-tyrosine at 565, O-phospho-L-serine at 797
PMID: 26751287

Participating genes (7): EGFR, GPNMB, HBEGF, HIF1A, LINC01139, LRRK2, PTK6